EC 7.4.2.3: mitochondrial protein-transporting ATPase

Class: Translocases (EC 7.-.-.-) > Catalysing the translocation amino acids and peptides (EC 7.4.-.-) > Linked to the hydrolysis of a nucleoside triphosphate (EC 7.4.2.-)
Reaction catalysed:
- ATP + H2O + mitochondrial-proteinSide 1 = ADP + phosphate + mitochondrial-proteinSide 2
Comments:
- A non-phosphorylated, non-ABC (ATP-binding cassette) ATPase involved in the transport of proteins or preproteins into mitochondria using the TIM protein complex.
- TIM is the protein transport machinery of the mitochondrial inner membrane that contains three essential Tim proteins: Tim17 and Tim23 are thought to build a preprotein translocation channel while Tim44 interacts transiently with the matrix heat-shock protein Hsp70 to form an ATP-driven import motor.
- Formerly EC 3.6.3.51.

Swiss-Prot proteins (1 in 1 organisms):
- Saccharomyces cerevisiae (strain ATCC 204508 / S288c) (Baker's yeast): TIM17 (P39515)
